MNXR168823: reaction in the MetaNetX namespace

Reaction: 7alpha-hydroxypregnenolone + oxidized [NADPH--hemoprotein reductase] + H2O = reduced [NADPH--hemoprotein reductase] + pregnenolone + O2
Not balanced or not checked.
Compounds:
- 7alpha-hydroxypregnenolone (MNXM10439; chebi:81467), C21H32O3, charge 0, SMILES CC(=O)[C@H]1CC[C@H]2[C@@H]3[C@H](O)C=C4C[C@@H](O)CC[C@]4(C)[C@H]3CC[C@]12C
- oxidized [NADPH--hemoprotein reductase] (MNXM1090406; rheaG:11965)
- H2O (WATER; mnx:WATER), H2O, charge 0, SMILES [H]O[H]
- reduced [NADPH--hemoprotein reductase] (MNXM1090405; rheaG:11964)
- pregnenolone (MNXM735193; chebi:16581), C21H32O2, charge 0, SMILES CC(=O)[C@H]1CC[C@H]2[C@@H]3CC=C4C[C@@H](O)CC[C@]4(C)[C@H]3CC[C@]12C
- O2 (MNXM735438; chebi:15379), O2, charge 0, SMILES O=O

The same reaction in each source database:
- Rhea 46196: pregnenolone + reduced [NADPH--hemoprotein reductase] + O2 = 7alpha-hydroxypregnenolone + oxidized [NADPH--hemoprotein reductase] + H2O + H(+)
